NCDN (neurochondrin)
Signalling relations curated in SPIKE. Organism: Homo sapiens.

Upstream: ATM regulates (effect not stated) NCDN by phosphorylation. Shelly
Interacts with: IKBKE (Y2H) [PMID 17145710, 17353931]; PTP4A3 (Y2H) [PMID 17145710, 17353931]; GSTK1 (Y2H) [PMID 17145710, 17353931]